Kinetic measurements of one enzymatic reaction
Bacillus subtilis: glycine oxidase (EC 1.4.3.19), thiO (O31616). Source: Glycine oxidase from Bacillus subtilis: role of histidine 244 and methionine 261 (PMID 17573175).
  - forward direction; rate law Ternary Complex Mechanism; recombinant; pH 8.5, 25 °C; Km(D-Alanine) 0.49 ± 0.07 M, concentration(O2) 0.000253 M, kcat 0.92 ± 0.08 s^-1, kcat/Km(D-Alanine) 2 M^-1 s^-1
  - forward direction
Caenorhabditis elegans: D-amino-acid oxidase (EC 1.4.3.3), daao-1 (Q95XG9). Source: Caenorhabditis elegans has two genes encoding functional d-aspartate oxidases (PMID 17140416).
  - forward direction; rate law Michaelis-Menten; recombinant; pH 8.3, 37 °C; Km(D-Alanine) 0.00172 M, Vmax 9.017e-05 katal g^-1, kcat 3.63 s^-1, kcat/Km(D-Alanine) 2113 M^-1 s^-1, concentration(D-Alanine) 0 to 0.04 M
Caenorhabditis elegans: D-amino-acid oxidase (EC 1.4.3.3), daao-1 (Q95XG9). Source: Comparative characterization of three D-aspartate oxidases and one D-amino acid oxidase from Caenorhabditis elegans (PMID 20564561).
  - forward direction; cofactor FAD; rate law Michaelis-Menten; recombinant; pH 8.3, 37 °C; concentration(D-Alanine) 0.001 to 0.04 M, concentration(unknown compound) 0.00027 to 0.067 mg/ml, Km(D-Alanine) 0.00689 ± 0.00075 M, kcat/Km(D-Alanine) 2165 M^-1 s^-1, kcat 14.9 ± 0.5 s^-1, concentration(FAD) 6e-05 M
Cyprinus carpio: D-amino-acid oxidase (EC 1.4.3.3), Q6TGN2. Source: Catalytic and structural characteristics of carp hepatopancreas D-amino acid oxidase expressed in Escherichia coli (PMID 15694590).
  - forward direction; tissue hepatopancreas; rate law Michaelis-Menten; recombinant; pH 8, 37 °C; kcat/Km(D-Alanine) 8.36e+05 M^-1 s^-1, kcat 190 s^-1, Km(D-Alanine) 0.000227 M, Vmax 0.004867 mol s^-1 g^-1
  - forward direction; tissue hepatopancreas; inhibited by Creatine; rate law Competitive inhibition; recombinant; pH 8, 37 °C; concentration(D-Alanine) 0.001 to 0.01 M, Ki(Creatine) 0.0051 M, concentration(Creatine) 0.0001 to 0.075 M
  - forward direction; tissue hepatopancreas; inhibited by p-Chloromercuribenzoate; rate law Competitive inhibition; recombinant; pH 8, 37 °C; concentration(p-Chloromercuribenzoate) 0.0001 to 0.075 M, concentration(D-Alanine) 0.001 to 0.01 M, Ki(p-Chloromercuribenzoate) 0.006 M
  - forward direction; tissue hepatopancreas; inhibited by Benzoate; rate law Competitive inhibition; recombinant; pH 8, 37 °C; concentration(Benzoate) 0.0001 to 0.075 M, concentration(D-Alanine) 0.001 to 0.01 M, Ki(Benzoate) 0.0125 M
Homo sapiens: D-amino-acid oxidase (EC 1.4.3.3), DAO (P14920). Source: Comparative characterization of three D-aspartate oxidases and one D-amino acid oxidase from Caenorhabditis elegans (PMID 20564561).
  - forward direction; tissue brain; cofactor FAD; rate law Michaelis-Menten; recombinant; pH 8.3, 37 °C; Km(D-Alanine) 0.00108 ± 6e-05 M, concentration(FAD) 6e-05 M, concentration(D-Alanine) 0.001 to 0.04 M, kcat/Km(D-Alanine) 3390 M^-1 s^-1, concentration(unknown compound) 0.00027 to 0.067 mg/ml, kcat 3.66 ± 0.04 s^-1
Rhodosporidium toruloides: D-amino-acid oxidase (EC 1.4.3.3).
  - forward direction; pH 8.5, 25 °C; Km(D-Alanine) 0.0008 M, concentration(O2) 0.000253 M, concentration(D-Alanine) 0 to 0.028 M, Vmax 0.002033 katal g^-1, Vmax/Km(D-Alanine) 2.533 katal M^-1 g^-1
Rhodosporidium toruloides: D-amino-acid oxidase (EC 1.4.3.3), DAO1 (P80324). Source: Role of arginine 285 in the active site of Rhodotorula gracilis D-amino acid oxidase. A site-directed mutagenesis study (PMID 10821840).
  - forward direction; recombinant; pH 8.5, 25 °C; kcat 350 s^-1, Km(D-Alanine) 0.0026 M, Km(O2) 0.0023 M
  - forward direction
Rhodosporidium toruloides: D-amino-acid oxidase (EC 1.4.3.3), DAO1 (P80324). Source: D-Amino acid oxidase: new findings (PMID 11130179).
  - forward direction; cofactor FAD; pH 8.5, 25 °C; Km(D-Alanine) 0.0026 M, Km(O2) 0.0023 M, kcat 350 s^-1
Rhodosporidium toruloides: D-amino-acid oxidase (EC 1.4.3.3), DAO1 (P80324). Source: Engineering the substrate specificity of D-amino-acid oxidase (PMID 12021281).
  - forward direction; recombinant; pH 8.5, 25 °C; kcat/Km(D-Alanine) 1.017e+05 M^-1 s^-1, kcat 83.33 s^-1, concentration(O2) 0.000253 M, Km(D-Alanine) 0.0008 M
  - forward direction
Rhodosporidium toruloides: D-amino-acid oxidase (EC 1.4.3.3), DAO1 (P80324). Source: Kinetic mechanism of D-amino acid oxidases from Rhodotorula gracilis and Trigonopsis variabilis (PMID 8100225).
  - forward direction; rate law Sequential Bi Bi; pH 8.5; unknown(O2) 0.0023 M, kcat 345 s^-1, unknown(D-Alanine) 0.0026 M
Sus scrofa: D-amino-acid oxidase (EC 1.4.3.3). Source: Engineering the substrate specificity of porcine kidney D-amino acid oxidase by mutagenesis of the active-site lid (PMID 16751595).
  - forward direction; concentration(O2) 0.00024 M, kcat 0.8833 s^-1, concentration(Enzyme) 3.72e-05 M, kcat/Km(D-Alanine) 20 M^-1 s^-1, concentration(D-Alanine) 0.0501 M, Km(D-Alanine) 0.045 M
Sus scrofa: D-amino-acid oxidase (EC 1.4.3.3), DAO (P00371). Source: Effects of hydrogen bonds in association with flavin and substrate in flavoenzyme d-amino acid oxidase. The catalytic and structural roles of Gly313 and Thr317 (PMID 11754736).
  - forward direction; tissue kidney; cofactor FAD; recombinant; pH 8.3, 25 °C; kcat 6.6 s^-1, concentration(O2) 0.00024 M, kcat/Km(D-Alanine) 8600 M^-1 s^-1, concentration(FAD) 2e-05 M, Km(D-Alanine) 0.00077 M
  - forward direction; tissue kidney; cofactor FAD; concentration(O2) 0.00024 M, concentration(FAD) 2e-05 M, kcat/Km(D-Alanine) 20 M^-1 s^-1, Km(D-Alanine) 0.25 M, kcat 4.9 s^-1
  - forward direction; tissue kidney; cofactor FAD; recombinant; pH 8.3, 25 °C; concentration(FAD) 2e-05 M, kcat/Km(D-Alanine) 7700 M^-1 s^-1, kcat 8.5 s^-1, concentration(O2) 0.00024 M, Km(D-Alanine) 0.0011 M
  - forward direction; tissue kidney; cofactor FAD; kcat 0.92 s^-1, concentration(O2) 0.00024 M, Km(D-Alanine) 0.001 M, kcat/Km(D-Alanine) 920 M^-1 s^-1, concentration(FAD) 2e-05 M
Sus scrofa: D-amino-acid oxidase (EC 1.4.3.3), DAO (P00371). Source: Engineering the substrate specificity of porcine kidney D-amino acid oxidase by mutagenesis of the active-site lid (PMID 16751595).
  - forward direction; tissue kidney; recombinant; pH 8.3, 25 °C; concentration(D-Alanine) 0.0501 M, concentration(unknown compound) 3.85e-05 M, Km(D-Alanine) 0.0011 M, concentration(O2) 0.00024 M, kcat 8.5 s^-1, kcat/Km(D-Alanine) 7833 M^-1 s^-1
  - forward direction; tissue kidney; recombinant; pH 8.3, 25 °C; kcat 6.5 s^-1, concentration(D-Alanine) 0.0501 M, concentration(unknown compound) 3.85e-05 M, concentration(O2) 0.00024 M, Km(D-Alanine) 0.00077 M
  - forward direction; tissue kidney; concentration(O2) 0.00024 M, concentration(Enzyme) 3.85e-05 M, concentration(D-Alanine) 0.0501 M, kcat 3 s^-1, Km(D-Alanine) 0.044 M
  - forward direction; tissue kidney; concentration(D-Alanine) 0.0501 M, Km(D-Alanine) 0.046 M, concentration(Enzyme) 3.85e-05 M, concentration(O2) 0.00024 M, kcat 1.417 s^-1
Sus scrofa: D-amino-acid oxidase (EC 1.4.3.3), DAO (P00371). Source: Studies on the Kinetic Mechanism of Pig Kidney D-Amino Acid Oxidase by Site-directed Mutagenesis of Tyrosine 224 and Tyrosine 228 (PMID 7989339).
  - forward direction; tissue kidney; recombinant; pH 8.5, 25 °C; Km(D-Alanine) 0.0023 M, kcat 12.7 s^-1, concentration(O2) 5e-05 to 0.0005 M, concentration(D-Alanine) 0.0025 to 0.025 M, Km(O2) 0.0001 M
  - forward direction; tissue kidney; Km(D-Alanine) 0.027 M, Km(O2) 5e-05 M, kcat 5 s^-1
  - forward direction; tissue kidney; Km(D-Alanine) 0.0028 M, kcat 11.6 s^-1, Km(O2) 0.00012 M
Trigonopsis variabilis: D-amino-acid oxidase (EC 1.4.3.3), DAO1 (Q99042). Source: Kinetic mechanism of D-amino acid oxidases from Rhodotorula gracilis and Trigonopsis variabilis (PMID 8100225).
  - forward direction; rate law Sequential Bi Bi; pH 8.5; unknown(D-Alanine) 0.0041 M, unknown(O2) 0.0008 M, kcat 52.5 s^-1

Reaction: H2O + O2 + D-Alanine <-> Pyruvate + NH3 + H2O2 (SABIO-RK)